Target: C9orf72
Organism: Homo sapiens
Identifier: Q96LT7
Protein name: Guanine nucleotide exchange factor C9orf72

Regulation collected from pathway and interaction resources:
1. RAB1A (Ras-related protein Rab-1A) activates C9orf72 [KEGG, SIGNOR; PMID 27334615]
2. Binding partners, no direction known: ATG13 [IntAct, KEGG; PMID 27334615]; EIF2B2 [HuRI, IntAct; PMID 21516116, 32296183]; RB1CC1 [IntAct, KEGG; PMID 27334615]; SMCR8 [HINT, HuRI, IntAct; PMID 27103069, 30669939, 32303654, 32848248, 33961781, 34145292, 34297726, 27107012, 29950492, 32296183]; ULK1 [IntAct, KEGG; PMID 27334615]; VRTN [HuRI, IntAct; PMID 32296183]

Intercellular roles and location: ecm, intracellular, secreted